EC 3.2.1.15: polygalacturonase (BRENDA) (part 6 of 10)
Reaction: Random hydrolysis of (1->4)-alpha-D-galactosiduronic linkages in pectate and other galacturonans

Protein in Fusarium phyllophilum: studied in [Farina 2009, Benedetti 2013]; strains FC-10, IHEM 10241, NRRL 25218, and NRRL 25219 [Mariotti 2009]
Natural substrates and products in Fusarium phyllophilum: polygalacturonate + H2O -> oligogalacturonates [Mariotti 2009]
Substrates and products in Fusarium phyllophilum: pectin + H2O -> ? [Mariotti 2009]
Inhibitors (-) in Fusarium phyllophilum: protein PPGIP2 (polygalacturonase-inhibiting protein 2 from Phaseolus vulgaris, is an efficient inhibitor of fungal polygalacturonases. Overall sequence conservation of PGIP2 and minor variation at specific sites is necessary for high-affinity recognition of different fungal polygalacturonases) [Farina 2009]; 9 ng Phaseolus vulgaris PGIP2 determines 50% inhibition of 1 agarose diffusion unit of polygalacturonase at pH 4.7 [Mariotti 2009]; polygalacturonase-inhibiting protein 2 (PGIP2, from Phaseolus vulgaris pv. Pinto, recombinantly expressed in Pichia pastoris X33, forms a complex with the enzyme from Fusarium phyllophilum hindering substrate binding in the enzyme active site cleft, residue A274 plays a key role in the interaction, small angle X-ray scattering interaction analysis, and inhibition kinetics, overview. Residue Q224 of the inhibitor is crucial for the interaction with the enzyme. Inhibitor mutant PvPGIP2.Q224K variant is unable to inhibit the enzyme, while inhibitor mutant PvPGIP2.Q224K retains unaltered inhibitory capability towards the enzyme) [Benedetti 2013]
Function in Fusarium phyllophilum: physiological function (cell wall degrading enzyme) [Mariotti 2009]
Variants in Fusarium phyllophilum: A274T (site-directed mutagenesis, the mutation causes a marked loss of inhibition by PvPGIP2 of 150fold) [Benedetti 2013]; K116E (site-directed mutagenesis, the mutant shows no inhibition by PvPGIP2) [Benedetti 2013]; K310T (site-directed mutagenesis) [Benedetti 2013]; L303E (site-directed mutagenesis, the mutant enzyme is inhibited by Inhibitor mutant PvPGIP2.Q224K in contrast to the wild-type enzyme) [Benedetti 2013]; N121K (site-directed mutagenesis, the mutation only slightly affects inhibition by PvPGIP2) [Benedetti 2013]; Q124P (site-directed mutagenesis, the mutation only slightly affects inhibition by PvPGIP2) [Benedetti 2013]; S120N (site-directed mutagenesis, the mutation only slightly affects inhibition by PvPGIP2) [Benedetti 2013]; S120N/N121K/S122D (site-directed mutagenesis, the triple mutant is inhibited with a 25fold reduced efficiency by PvPGIP2) [Benedetti 2013]; S122D, (site-directed mutagenesis, the mutation only slightly affects inhibition by PvPGIP2) [Benedetti 2013]; S363K (site-directed mutagenesis) [Benedetti 2013]
Cloning in Fusarium phyllophilum: recombinant enzyme expression [Benedetti 2013]
Purification in Fusarium phyllophilum: to homogeneity [Farina 2009]; recombinant enzyme [Benedetti 2013]
Names used in Fusarium phyllophilum: endo-polygalacturonase [Farina 2009]; endopolygalacturonase [Mariotti 2009]; FpPG [Benedetti 2013]

Protein in Galactomyces reessii: studied in [Sakai 1984b]
Substrates and products in Galactomyces reessii: alpha-D-galacturonosyl-(1,4)-O-alpha-D-galacturonosyl-(1,4)-O-alpha-D-galacturonate + H2O -> digalacturonic acid + galacturonate [Sakai 1984b]; alpha-D-galacturonosyl-(1,4)-O-alpha-D-galacturonosyl-(1,4)-O-alpha-D-galacturonosyl-(1,4)-O-alpha-D-galacturonate + H2O -> alpha-D-galacturonosyl-(1,4)-O-alpha-D-galacturonosyl-(1,4)-O-alpha-D-galacturonate + D-galacturonate [Sakai 1984b]; alpha-D-galacturonosyl-(1,4)-O-alpha-D-galacturonosyl-(1,4)-O-alpha-D-galacturonosyl-(1,4)-O-alpha-D-galacturonosyl-(1,4)-O-alpha-D-galacturonate + H2O -> alpha-D-galacturonosyl-(1,4)-O-alpha-D-galacturonosyl-(1,4)-O-alpha-D-galacturonate + alpha-D-galacturonosyl-(1,4)-O-alpha-D-galacturonate [Sakai 1984b]; pectic acid + H2O -> galacturonic acid oligomers [Sakai 1984b]; polygalacturonate + H2O -> oligogalacturonates [Sakai 1984b]
Inhibitors (-) in Galactomyces reessii: Ag+ [Sakai 1984b]; Ba2+ [Sakai 1984b]; Hg+ [Sakai 1984b]; Hg2+ (HgCl2) [Sakai 1984b]; PCMB [Sakai 1984b]
KM in Galactomyces reessii: 0.05 mM for polygalacturonic acid [Sakai 1984b]; 0.71 mM for alpha-D-galacturonosyl-(1,4)-O-alpha-D-galacturonosyl-(1,4)-O-alpha-D-galacturonosyl-(1,4)-O-alpha-D-galacturonosyl-(1,4)-O-alpha-D-galacturonate [Sakai 1984b]; 2.77 mM for alpha-D-galacturonosyl-(1,4)-O-alpha-D-galacturonosyl-(1,4)-O-alpha-D-galacturonosyl-(1,4)-O-alpha-D-galacturonate [Sakai 1984b]; 3.98 mM for alpha-D-galacturonosyl-(1,4)-O-alpha-D-galacturonosyl-(1,4)-O-alpha-D-galacturonate [Sakai 1984b]
Post-translational modification in Galactomyces reessii: glycoprotein (contains 2.6% carbohydrate) [Sakai 1984b]
Subunits in Galactomyces reessii: x * 40000, SDS-PAGE [Sakai 1984b]
Molecular weight in Galactomyces reessii: 30000 Da (gel filtration) [Sakai 1984b]; 40000 Da (x * 40000, SDS-PAGE) [Sakai 1984b]
pH optimum in Galactomyces reessii: 4-5 (protopectinase activity) [Sakai 1984b]; 5 (pectic acid-liquefying activity) [Sakai 1984b]
pH stability in Galactomyces reessii: 3-7 (37°C, 30 min, stable) [Sakai 1984b]
Thermal stability in Galactomyces reessii: 55 °C (stable below) [Sakai 1984b]

Protein in Burkholderia glumae: NFI99_23930 (A8YPP2), NFI99_03570 (A8YPP3) (NFI99_23930 (A8YPP2): strain ATCC33617 and strain AU6208; NFI99_03570 (A8YPP3): strain ATCC33617 and strain AU6208) [Degrassi 2008]
Substrates and products in Burkholderia glumae: polygalacturonic acid + H2O -> D-galacturonic acid + di-galacturonic acid + tri-galacturonic acid [Degrassi 2008]
Activators (+) in Burkholderia glumae: pehB promoter is regulated by N-acyl homoserine lactone-dependent, cell-density-dependent quorum-sensing regulation system [Degrassi 2008]; polygalacturonic acid (inducer) [Degrassi 2008]
Specific activity in Burkholderia glumae: 1.9 µmol/min/mg (supernatant) [Degrassi 2008]; 3.5 µmol/min/mg (supernatant) [Degrassi 2008]; 24.2 µmol/min/mg (6.9fold purified) [Degrassi 2008]; 103.5 µmol/min/mg (54.4fold purified) [Degrassi 2008]
Variants in Burkholderia glumae: when PehA is inactivated, Burkholderia glumae retains rice virulence comparable to that of the wild-type parent strain [Degrassi 2008]; when PehB is inactivated, Burkholderia glumae retains rice virulence comparable to that of the wild-type parent strain [Degrassi 2008]
Subunits in Burkholderia glumae: monomer (1* 47000, SDS-PAGE) [Degrassi 2008]; monomer (1* 50000, SDS-PAGE) [Degrassi 2008]
Molecular weight in Burkholderia glumae: 40000 Da (gel filtration) [Degrassi 2008]
pH optimum in Burkholderia glumae: 4 [Degrassi 2008]
Temperature optimum in Burkholderia glumae: 45 °C [Degrassi 2008]
pI in Burkholderia glumae: 6.12-9.2 [Degrassi 2008]; 8.69-9.2 [Degrassi 2008]
Cloning in Burkholderia glumae: into pBluescript KS [Degrassi 2008]
Purification in Burkholderia glumae: to homogeneity, by low-pressure liquid chromatography system, 54.4fold [Degrassi 2008]; to homogeneity, by low-pressure liquid chromatography system, 6.9fold [Degrassi 2008]
Names used in Burkholderia glumae: endopolygalacturonase [Degrassi 2008]; PehA [Degrassi 2008]; PehB [Degrassi 2008]

Protein in Arabidopsis thaliana: studied in [Ogawa 2009a]
Substrates and products in Arabidopsis thaliana: pectin + H2O -> oligogalacturonides [Ogawa 2009a]
Activators (+) in Arabidopsis thaliana: IND and HEC3 are required for normal expression of ADPG1 in the silique dehiscence zone and seed abscission zone, respectively. Transcriptional regulation of ADPG1, ADPG2 and QRT2 by jasmonic acid, and of ADPG2 by ethylene. Jasmonic acid and ethylene act together with abscisic acid to regulate floral organ abscission, in part by promoting QRT2 expression [Ogawa 2009a]
Specific activity in Arabidopsis thaliana: 0.025 µmol/min/mg (ADPG1) [Ogawa 2009a]; 0.679 µmol/min/mg (ADPG2) [Ogawa 2009a]; 2.713 µmol/min/mg (At1g48100) [Ogawa 2009a]
Source tissue in Arabidopsis thaliana: flower bud (high levels of ADPG1, ADPG2 present and low levels of QRT2) [Ogawa 2009a]; QRT2:GUS is expressed in the vascular bundles in the replum and at the central region of the valve. ADPG1-GUS is expressed in stomium cells [Ogawa 2009a]; root (ADPG2 and high levels of QRT2) [Ogawa 2009a]; rosette leaf (low levels of QRT2) [Ogawa 2009a]; seed [Ogawa 2009a]; silique (ADPG1 is present in siliques just before pod shatter. ADPG2 is expressed in mature siliques. Low levels of QRT2) [Ogawa 2009a]
Variants in Arabidopsis thaliana: under normal growing conditions, single adpg2 mutants appear similar to wild-type plants in terms of pod shatter and also produce monad pollen. Reduced pod shatter in adpg2-1 and adpg2-2 plants (and in double mutants with qrt2) when watering is ceased before overall plant senescence is complete. Siliques of the double-mutants adpg1-1 adpg2-1 and adpg1-2 adpg2-2 exhibit a more severe phenotype than do those of the adpg1 single mutants and fail to dehisce even if compressed. In terms of pod shatter and seed abscission, adpg2 qrt2 double mutants are similar to adpg2 single mutants, double mutants lacking both ADPG1 and QRT2 appear identical to adpg1 single mutants, and the adpg1-1 adpg2-1 qrt2-2 and adpg1-2 adpg2-2 qrt2-3 triple mutants resemble the adpg1 adpg2 double mutants [Ogawa 2009a]
Cloning in Arabidopsis thaliana: His-ADPG1, His-ADPG2, and His-At1g48100 proteins expressed in Escherichia coli. ADPG1, ADPG2, and QRT2, promoter:GUS transcriptional constructs transformed into wild-type plants [Ogawa 2009a]
Application in Arabidopsis thaliana: ADPG1 and ADPG2 are essential for silique dehiscence. ADPG2 and QRT2 contribute to floral organ abscission, while all three genes contribute to anther dehiscence [Ogawa 2009a]
Names used in Arabidopsis thaliana: ADPG1 [Ogawa 2009a]; ADPG2 [Ogawa 2009a]; ARABIDOPSIS DEHISCENCE ZONE POLYGALACTURONASE1 [Ogawa 2009a]; At1g48100 [Ogawa 2009a]; endo-PG [Ogawa 2009a]; QRT2 [Ogawa 2009a]; QUARTET2 [Ogawa 2009a]

Protein in Aspergillus fumigatus: studied in [Anand 2016]
Substrates and products in Aspergillus fumigatus: polygalacturonate + H2O -> galacturonate [Anand 2016]
Metals and ions in Aspergillus fumigatus: Cu2+ (163% activity at 1 mM) [Anand 2016]; K+ (135.5% activity at 1 mM) [Anand 2016]; Mn2+, Na+, and Zn+ have no effect on enzyme activity [Anand 2016]
Inhibitors (-) in Aspergillus fumigatus: Ag+ (34% residual activity at 1 mM) [Anand 2016]; Ca2+ (29.5% residual activity at 1 mM) [Anand 2016]; EDTA (85.7% residual activity at 1 mM) [Anand 2016]; Hg2+ (64.2% residual activity at 1 mM) [Anand 2016]; KMnO4 has no effect on enzyme activity [Anand 2016]; potassium ferrocyanide (64.2% residual activity at 1 mM) [Anand 2016]
kcat in Aspergillus fumigatus: 44 s-1 for Polygalacturonate (at pH 10.0 and 30°C) [Anand 2016]
Subunits in Aspergillus fumigatus: x * 43000, SDS-PAGE [Anand 2016]
pH optimum in Aspergillus fumigatus: 10 [Anand 2016]
pH range in Aspergillus fumigatus: 8-11 (more than 60% activity between pH 8.0 and 11.0, no activity at pH 6.0 and below) [Anand 2016]
Temperature optimum in Aspergillus fumigatus: 30 °C [Anand 2016]
Temperature range in Aspergillus fumigatus: 10-60 °C (about 50% activity at 10°C, about 60% activity at 20°C, 100% activity at 30°C, about 45% activity at 40°C, about 40% activity at 50°C, about 35% activity at 60°C, no activity at 70°C) [Anand 2016]
pH stability in Aspergillus fumigatus: 7-11 (the enzyme remains stable for 2 h at pH 7.0-11.0) [Anand 2016]
Thermal stability in Aspergillus fumigatus: 10-30 °C (the enzyme remains stable for 2 h at 10-30°C and shows about 50% and 25% activity after 2 h at 40°C and 60°C, respectively) [Anand 2016]
Purification in Aspergillus fumigatus: acetone precipitation and Sephadex G-100 gel filtration [Anand 2016]
Names used in Aspergillus fumigatus: endo-PG [Anand 2016]; endo-polygalacturonase [Anand 2016]

Protein in Bispora sp. MEY-1: A0A2R4K332 [Tu 2018]
Substrates and products in Bispora sp. MEY-1: polygalacturonate + H2O -> D-(+)-galacturonate [Tu 2018]; trigalacturonic acid + H2O -> ? [Tu 2018]
Post-translational modification in Bispora sp. MEY-1: glycoprotein (three glycosylation sites at Asn181, Asn201 and Asn282) [Tu 2018]
Variants in Bispora sp. MEY-1: D129K (the mutant shows increased catalytic efficiency towards trigalacturonic acid compared to the wild type enzyme) [Tu 2018]; D129K/D214N (inactive) [Tu 2018]; D129R (the mutant shows about wild type activity and stability) [Tu 2018]
Subunits in Bispora sp. MEY-1: x * 37400, calculated from amino acid sequence [Tu 2018]; x * 38000, deglycosylated enzyme, SDS-PAGE [Tu 2018]; x * 50000, glycosylated enzyme, SDS-PAGE [Tu 2018]
pH optimum in Bispora sp. MEY-1: 3.5 [Tu 2018]
pH range in Bispora sp. MEY-1: 2.5-4.5 (the enzyme shows more than 60% activity between pH 2.5 and 4.5) [Tu 2018]
Temperature optimum in Bispora sp. MEY-1: 70 °C [Tu 2018]
Temperature range in Bispora sp. MEY-1: 60-80 °C (the enzyme shows more than 60% activity between 60 and 80°C) [Tu 2018]
pI in Bispora sp. MEY-1: 4.3 (calculated from amino acid sequence) [Tu 2018]
pH stability in Bispora sp. MEY-1: 2.2-7 (the enzyme retains more than 90% activity after 1 h at pH 2.2-7.0 and 37°C) [Tu 2018]
Thermal stability in Bispora sp. MEY-1: 60 °C (the enzyme retains more than 90% activity after 30 min at 60°C) [Tu 2018]
Cloning in Bispora sp. MEY-1: expressed in Pichia pastoris GS115 cells [Tu 2018]
Purification in Bispora sp. MEY-1: HiTrap Q Sepharose column chromatography [Tu 2018]
Names used in Bispora sp. MEY-1: endo-PG [Tu 2018]; endo-polygalacturonase [Tu 2018]; PG28A [Tu 2018]

Protein in Lilium longiflorum: Q2M4X6 (Thunb. cv. Snow Queen) [Chiang 2006a]; Q2M4X6 (cultivar Snow Queen) [Chiang 2006b]
Natural substrates and products in Lilium longiflorum: pectate + H2O -> ? (the pollen-specific protein LLP-PG digests the 1,4-alpha-D-galactosiduronic linkages in pectate and other galacturonans and may function during pollen development, germination or tube growth by pectin depolymerization. It may degrade the walls of the stylar cells to allow penetration of the pollen tube) [Chiang 2006a]
Activators (+) in Lilium longiflorum: LLP-PG transcript can neither be induced by abscisic acid nor by dehydration [Chiang 2006b]
Source tissue in Lilium longiflorum: anther (the enzyme accumulates to detectable levels only in a discrete stage of anther development) [Chiang 2006a]; pollen [Chiang 2006a]; absent from stems, leaves, tepals, filaments, carpels comprising stigma, styles and ovaries [Chiang 2006b]; pollen (LLP-PG transcript is pollen-specific and it accumulates only at the latest stage during pollen development, in the mature pollen) [Chiang 2006b]
Post-translational modification in Lilium longiflorum: glycoprotein [Chiang 2006a]; proteolytic modification (the protein contains a hydrophobic segment at the N-terminus, indicating the presence of a putative signal peptide) [Chiang 2006a]; five putative N-glycosylation sites present at amino acid positions 160, 190, 212, 268 and 382 [Chiang 2006b]
Subunits in Lilium longiflorum: x * 44000, calculation from sequence [Chiang 2006a]
Molecular weight in Lilium longiflorum: 44000 Da (x * 44000, calculation from sequence) [Chiang 2006a]; 44000 Da (sequence analysis) [Chiang 2006b]
pI in Lilium longiflorum: 8.1 (calculated from sequence) [Chiang 2006a]; 8.1 (sequence analysis) [Chiang 2006b]
Cloning in Lilium longiflorum: overexpression in Escherichia coli [Chiang 2006a]; LLP-PG cDNA cloned into pGEM-T Easy vector [Chiang 2006b]
Application in Lilium longiflorum: medicine (despite the significant sequence homology and the conserved surface-exposed epitopes LLP-PG represents a low-allergenic member of pollen PGs) [Chiang 2006b]
Names used in Lilium longiflorum: LLP-A1.1 protein [Chiang 2006a]; LLP-PG [Chiang 2006a, Chiang 2006b]

Protein in Amylomyces rouxii: studied in [Saad 2007]
Substrates and products in Amylomyces rouxii: pectin + H2O -> ? (citrus pectin, hydrolysis decreases with increasing of degrees of esterification) [Saad 2007]; polygalacturonic acid + H2O -> oligogalacturonates (product: oligosaccharides with various polymerization degrees between 1 and 4) [Saad 2007]
Metals and ions in Amylomyces rouxii: Mn2+ (significantly increases activity) [Saad 2007]
Inhibitors (-) in Amylomyces rouxii: Cu2+ (78% of activity reduction) [Saad 2007]; Hg2+ (90.5% of activity reduction) [Saad 2007]; Mg2+ (reduces activity by 50%) [Saad 2007]; no considerable effect with Li+, Fe2+ and Rb2+ [Saad 2007]; Ni(2+) (reduces activity by 50%) [Saad 2007]
Specific activity in Amylomyces rouxii: 16.1 µmol/min/mg (crude extract) [Saad 2007]; 1328 µmol/min/mg (85fold purified enzyme) [Saad 2007]
Subunits in Amylomyces rouxii: monomer (1 * 43100, SDS-PAGE) [Saad 2007]
Molecular weight in Amylomyces rouxii: 43100 Da (gel filtration) [Saad 2007]
pH optimum in Amylomyces rouxii: 4.5 [Saad 2007]
Temperature optimum in Amylomyces rouxii: 35 °C [Saad 2007]
pI in Amylomyces rouxii: 6 (isoelectrofocusing) [Saad 2007]
Thermal stability in Amylomyces rouxii: 30 °C (stable up to 30°C, exhibits 49% of its activity at 20°C, stability decreases rapidly above 60°C) [Saad 2007]
Storage in Amylomyces rouxii: -80°C [Saad 2007]
Purification in Amylomyces rouxii: to homogeneity by two chromatographic steps using cation exchange column and gel filtration, 85fold [Saad 2007]
Names used in Amylomyces rouxii: endopolygalacturonase [Saad 2007]; PGase [Saad 2007]

Protein in Sclerotinia sclerotiorum: studied in [Oliva 1999, Fraissinet-Tachet 1995, Favaron 2004]; PG1 (Q12708) (isolate from Brassica napus) [Li 2004]
Natural substrates and products in Sclerotinia sclerotiorum: the enzyme plays a key role in early stages of infection in head and basal rot, diseases which destroy sunflower [Oliva 1999]; together with other pectinolytic enzymes the polygalacturonase is involved in the degradation of pectin [Fraissinet-Tachet 1995]; under saprophytic growth conditions, sspg1d, sspg3 and sspg5 expression is induced by pectin and galacturonic acid and subject to catabolite repression by glucose. Transfer of mycelia from liquid media to solid substrates induces expression of sspg1d suggesting that it may also be regulated by thigmotrophic interactions. Under pathogenic conditions, sspg1d is highly expressed during infection. sspg3 is also expressed during infection, albeit at lower level than sspg1d, whereas sspg5 is expressed only weakly [Li 2004]
Substrates and products in Sclerotinia sclerotiorum: pectin + H2O -> ? [Oliva 1999]; polygalacturonate + H2O -> oligogalacturonates [Oliva 1999, Fraissinet-Tachet 1995]
Inhibitors (-) in Sclerotinia sclerotiorum: polygalacturonase-inhibiting protein [Favaron 2004]
KM in Sclerotinia sclerotiorum: 0.2 mM for polygalacturonic acid (in terms of polymer concentration) [Oliva 1999]
Localisation in Sclerotinia sclerotiorum: extracellular [Oliva 1999]; extracellular (Sclerotinia sclerotiorum secretes endo-polygalacturonase in host plants, e.g. soybean) [Favaron 2004]
Source tissue in Sclerotinia sclerotiorum: culture medium [Oliva 1999]; mycelium (under saprophytic growth conditions, sspg1d, sspg3 and sspg5 expression is induced by pectin and galacturonic acid and subject to catabolite repression by glucose. Transfer of mycelia from liquid media to solid substrates induces expression of sspg1d suggesting that it may also be regulated by thigmotrophic interactions. Under pathogenic conditions, sspg1d is highly expressed during infection. sspg3 is also expressed during infection, albeit at lower level than sspg1d, whereas sspg5 is expressed only weakly) [Li 2004]
Molecular weight in Sclerotinia sclerotiorum: 18000 Da (gel filtration) [Oliva 1999]
pH optimum in Sclerotinia sclerotiorum: 4.5 [Oliva 1999]
pH range in Sclerotinia sclerotiorum: 4-6 (pH 4.0: about 60% of maximal activity, pH 6.0: about 35% of maximal activity) [Oliva 1999]
Cloning in Sclerotinia sclerotiorum: multigene family encoding polygalacturonases consists of seven genes [Fraissinet-Tachet 1995]
Names used in Sclerotinia sclerotiorum: endo-polygalacturonase (four endo-polygalacturonase genes, designated sspg1d, sspg3, sspg5, and sspg6) [Li 2004]; endo-PG [Favaron 2004]; endo-polygalacturonase [Favaron 2004]

Protein in Mucor flavus: studied in [Gadre 2003]
Substrates and products in Mucor flavus: oligogalacturonide + H2O -> ? (with a degree of polymerization of 5 and above are hydrolyzed in an endo-fashion and the enzyme appear s to possess 6-7 sugar binding sites in its active site) [Gadre 2003]; pectin + H2O -> oligogalacturonates (the enzyme rapidly decreases the viscosity of polygalacturonate and 89% esterified pectin, but the amount of reducing sugars released from polygalacturonic acid is double that of the 89% esterified pectin. Activity on pectin decreases with an increase in degree of esterification; product: the concentration of oligogalacturonates with degree of polymerization 5 and above is initially high and decreases with time) [Gadre 2003]; polygalacturonate + H2O -> oligogalacturonates (the enzyme rapidly decreases the viscosity of polygalacturonate and 89% esterified pectin, but the amount of reducing sugars released from polygalacturonic acid is double that of the 89% esterified pectin; product: the concentration of oligogalacturonates with degree of polymerization 5 and above is initially high and decreases with time) [Gadre 2003]
Localisation in Mucor flavus: extracellular [Gadre 2003]
Subunits in Mucor flavus: x * 40000, SDS-PAGE [Gadre 2003]; x * 38700, mass spectrometry [Gadre 2003]
Molecular weight in Mucor flavus: 38700 Da (x * 38700, mass spectrometry) [Gadre 2003]; 40000 Da (x * 40000, SDS-PAGE) [Gadre 2003]
pH optimum in Mucor flavus: 3.5-5.5 [Gadre 2003]
pH range in Mucor flavus: 3-5.5 (pH 2.6: activity is about zero, pH 3.0: about 80% of maximal activity, pH 3.5-5.5: optimal activity) [Gadre 2003]
Temperature optimum in Mucor flavus: 45 °C [Gadre 2003]
Temperature range in Mucor flavus: 20-50 °C (20°C: 40% of maximal activity, 90% of optimal activity between 35 and 50°C) [Gadre 2003]
pI in Mucor flavus: 6.9 (isoelectric focusing) [Gadre 2003]
pH stability in Mucor flavus: 2.5-6 (20°C, 20 h, activity is completely stable) [Gadre 2003]; 7 (20°C, 20 h, 40% loss of activity) [Gadre 2003]
Thermal stability in Mucor flavus: 40 °C (4 h, stable up to) [Gadre 2003]; 50 °C (rapid decrease of stability above) [Gadre 2003]; 55 °C (30 min, complete inactivation at or above) [Gadre 2003]
Names used in Mucor flavus: PGL [Gadre 2003]

Protein in Thermothelomyces heterothallicus: Apinis [Kaur 2004]
Substrates and products in Thermothelomyces heterothallicus: pectin + H2O -> ? [Kaur 2004]
Metals and ions in Thermothelomyces heterothallicus: Ca2+ (1 mM, stimulates) [Kaur 2004]; Cu2+ (1 mM, stimulates) [Kaur 2004]; Fe2+ (1 mM and 5 mM, stimulates) [Kaur 2004]; Mn2+ (1 mM and 5 mM, stimulates) [Kaur 2004]
Inhibitors (-) in Thermothelomyces heterothallicus: 2-mercaptoethanol [Kaur 2004]; Ca2+ (5 mM) [Kaur 2004]; Cu2+ (5 mM) [Kaur 2004]; Mg2+ (strong inhibition) [Kaur 2004]; SDS [Kaur 2004]; Triton X-100 (slight inhibition) [Kaur 2004]; Tween 80 (slight inhibition) [Kaur 2004]
KM in Thermothelomyces heterothallicus: the KM-value for pectin is 0.416 mg/ml [Kaur 2004]
pH optimum in Thermothelomyces heterothallicus: 7 [Kaur 2004]
pH range in Thermothelomyces heterothallicus: 4-8 (pH 4.0: about 50% of maximal activity, pH 8.0: about 50% of maximal activity) [Kaur 2004]
Temperature optimum in Thermothelomyces heterothallicus: 55 °C [Kaur 2004]
Temperature range in Thermothelomyces heterothallicus: 50-70 °C (50°C: about 55% of maximal activity, 70°C: about 50% of maximal activity) [Kaur 2004]
Thermal stability in Thermothelomyces heterothallicus: 65 °C (t1/2: 4 h) [Kaur 2004]
Application in Thermothelomyces heterothallicus: nutrition (potential application of the enzyme in fruit juice extraction) [Kaur 2004]

Protein in Aspergillus sojae: strain ATCC 20235 [Tokatli 2009]; studied in [Fratebianchi 2017]
Natural substrates and products in Aspergillus sojae: polygalacturonate + H2O -> oligogalacturonates [Tokatli 2009]
Substrates and products in Aspergillus sojae: citrus pectin + H2O -> ? [Fratebianchi 2017]; lemon protopectin + H2O -> ? [Fratebianchi 2017]; polygalacturonate + H2O -> trigalacturonate + digalactuornate + D-galacturonic acid [Fratebianchi 2017]
Metals and ions in Aspergillus sojae: not affected by Ca2+, K+, Mg2+, and Zn2+ [Fratebianchi 2017]
Inhibitors (-) in Aspergillus sojae: Hg2+ (complete inhibition at 1 mM) [Fratebianchi 2017]; not affected by 2-mercaptoethanol, 15% (v/v) ethanol or 100 mg/l SO2 [Fratebianchi 2017]; trigalacturonate [Fratebianchi 2017]
Ki in Aspergillus sojae: 0.6 mM for trigalacturonate (at pH 5.0 and 20°C) [Fratebianchi 2017]
Subunits in Aspergillus sojae: x * 47000, SDS-PAGE [Fratebianchi 2017]
pH optimum in Aspergillus sojae: 3.5 (with citrus pectin as substrate) [Fratebianchi 2017]; 4.3 (with lemon protopectin as substrate) [Fratebianchi 2017]; 5 (with polygalacturonate as substrate) [Fratebianchi 2017]
pI in Aspergillus sojae: 4.2 (isoelectric focusing) [Fratebianchi 2017]
pH stability in Aspergillus sojae: 1-6.5 (after 2 h of incubation, the purified enzyme retains more than 75% of its initial activity between the pH values of 2.0 and 6.5, and shows up to 55% residual activity within a very low pH interval (1.0-2.0). After 24 h in the pH range of 1.0-3.0 the enzyme retains 35% of its initial activity at pH 1.0 and more than 75% from pH 1.5 onwards) [Fratebianchi 2017]
Thermal stability in Aspergillus sojae: 50 °C (the enzyme presents a half-life of 2 h at 50°C. The enzyme is fully thermostable up to 45°C, whereas 25% of the initial activity is retained after 210 min of incubation at 50°C) [Fratebianchi 2017]
Purification in Aspergillus sojae: Q Sepharose column chromatography, SP Sepharose column chromatography, and Superdex 75 gel filtration [Fratebianchi 2017]
Names used in Aspergillus sojae: endo-polygalacturonase [Fratebianchi 2017]

Protein in Musca sp.: studied in [Pathak 2000]
Substrates and products in Musca sp.: polygalacturonate + H2O -> ? [Pathak 2000]
Activators (+) in Musca sp.: 2-mercaptoethanol (activates) [Pathak 2000]; DTT (40% activation by 1 mM, 180% activation by 5 mM) [Pathak 2000]
Inhibitors (-) in Musca sp.: iodoacetamide (1 mM, 20% inhibition) [Pathak 2000]; PCMB (45% inhibition by 0.1 mM, 65% inhibition by 0.5 mM. Inhibition can be reversed by DTT) [Pathak 2000]
KM in Musca sp.: KM-value for polygalacturonate is 0.15% [Pathak 2000]
Specific activity in Musca sp.: 14.75 µmol/min/mg [Pathak 2000]
Source tissue in Musca sp.: fruit [Pathak 2000]; pulp [Pathak 2000]
Post-translational modification in Musca sp.: glycoprotein (8% carbohydrate) [Pathak 2000]
Subunits in Musca sp.: x * 29000, SDS-PAGE [Pathak 2000]
Molecular weight in Musca sp.: 29000 Da (x * 29000, SDS-PAGE) [Pathak 2000]; 90000 Da (gel filtration) [Pathak 2000]
pH optimum in Musca sp.: 4.3 [Pathak 2000]
Temperature optimum in Musca sp.: 40 °C [Pathak 2000]
Names used in Musca sp.: PG-3 [Pathak 2000]; polygalacturonase-3 [Pathak 2000]

References:
[Sakai 1984b] Sakai, T.; Yoshitake, S. Purification and some properties of a protopectin-solubilizing enzyme from Galactomyces reessii strain L (1984), Agric. Biol. Chem., 48, 1941-1950.
[Oliva 1999] Oliva, C.; Regente, M.; Feldman, M.; de la Canal, L. Purification and characterization of an endopolygalacturonase produced by Sclerotinia sclerotiorum (1999), Biol. Plant., 42, 609-614.
[Fraissinet-Tachet 1995] Fraissinet-Tachet, L.; Reymond-Cotton, P.; Fevre, M. Characterization of a multigene family encoding an endopolygalacturonase in Sclerotinia sclerotiorum (1995), Curr. Genet., 29, 96-99.
[Gadre 2003] Gadre, R.V.; Van Driessche, G.; van Beeumen, J.; Bhat, M.K. Purification, characterisation and mode of action of an endo-polygalacturonase from the psychrophilic fungus Mucor flavus (2003), Enzyme Microb. Technol., 32, 321-330.
[Pathak 2000] Pathak, N.; Mishra, S.; Sanwal, G.G. Purification and characterization of polygalacturonase from banana fruit (2000), Phytochemistry, 54, 147-152.
[Kaur 2004] Kaur, G.; Kumar, S.; Satyanarayana, T. Production, characterization and application of a thermostable polygalacturonase of a thermophilic mould Sporotrichum thermophils Apinis (2004), Biores. Technol., 94, 239-243.
[Li 2004] Li, R.; Rimmer, R.; Buchwaldt, L.; Sharpe, A.G.; Seguin-Swartz, G.; Hegedus, D.D. Interaction of Sclerotinia sclerotiorum with Brassica napus: cloning and characterization of endo- and exo-polygalacturonases expressed during saprophytic and parasitic modes (2004), Fungal Genet. Biol., 41, 754-765.
[Favaron 2004] Favaron, F.; Sella, L.; Dovidio, R. relationships among endo-polygalacturonase, oxalate, pH and plant polygalacturonase-inhibiting protein (PGIP) in the interaction between Scerotinia sclerotiorum and soybean (2004), Mol. Plant Microbe Interact., 17, 1402-1409.
[Chiang 2006a] Chiang, J.Y.; Shu, S.W.; Ko, C.W.; Wang, C.S. Biochemical characterization of a pollen-specific cDNA encoding polygalacturonase in Lilium longiflorum (2006), Plant Sci., 170, 433-440.
[Saad 2007] Saad, N.; Briand, M.; Gardarin, C.; Briand, Y.; Michaud, P. Production, purification and characterization of an endopolygalacturonase from Mucor rouxii NRRL 1894 (2007), Enzyme Microb. Technol., 41, 800-805.
[Chiang 2006b] Chiang, J.Y.; Balic, N.; Hsu, S.W.; Yang, C.Y.; Ko, C.W.; Hsu, Y.F.; Swoboda, I.; Wang, C.S. A pollen-specific polygalacturonase from lily is related to major grass pollen allergens (2006), Plant Physiol. Biochem., 44, 743-751.
[Degrassi 2008] Degrassi, G.; Devescovi, G.; Kim, J.; Hwang, I.; Venturi, V. Identification, characterization and regulation of two secreted polygalacturonases of the emerging rice pathogen Burkholderia glumae (2008), FEMS Microbiol. Ecol., 65, 251-262.
[Ogawa 2009a] Ogawa, M.; Kay, P.; Wilson, S.; Swain, S.M. ARABIDOPSIS DEHISCENCE ZONE POLYGALACTURONASE1 (ADPG1), ADPG2, and QUARTET2 are polygalacturonases required for cell separation during reproductive development in Arabidopsis (2009), Plant Cell, 21, 216-233.
[Farina 2009] Farina, A.; Rocchi, V.; Janni, M.; Benedettelli, S.; De Lorenzo, G.; DOvidio, R. The bean polygalacturonase-inhibiting protein 2 (PvPGIP2) is highly conserved in common bean (Phaseolus vulgaris L.) germplasm and related species (2009), Theor. Appl. Genet., 118, 1371-1379.
[Tokatli 2009] Tokatli, F.; Tari, C.; Unluturk, S.M.; Gogus Baysal, N. Modeling of polygalacturonase enzyme activity and biomass production by Aspergillus sojae ATCC 20235 (2009), J. Ind. Microbiol. Biotechnol., 36, 1139-1148.
[Mariotti 2009] Mariotti, L.; Casasoli, M.; Caprari, C.; de Lorenzo, G. A divergent polygalacturonase of Fusarium phyllophilum shows sequence and functional similarity to the enzyme of F. verticillioides (2009), J. Plant Pathol., 91, 129-139.
[Benedetti 2013] Benedetti, M.; Andreani, F.; Leggio, C.; Galantini, L.; Di Matteo, A.; Pavel, N.V.; De Lorenzo, G.; Cervone, F.; Federici, L.; Sicilia, F. A single amino-acid substitution allows endo-polygalacturonase of Fusarium verticillioides to acquire recognition by PGIP2 from Phaseolus vulgaris (2013), PLoS ONE, 8, e80610.
[Anand 2016] Anand, G.; Yadav, S.; Yadav, D. Purification and characterization of polygalacturonase from Aspergillus fumigatus MTCC 2584 and elucidating its application in retting of Crotalaria juncea fiber (2016), 3 Biotech, 6, 201 .
[Tu 2018] Tu, T.; Li, Y.; Luo, Y.; Wang, Z.; Wang, Y.; Luo, H.; Yao, B. A key residue for the substrate affinity enhancement of a thermophilic endo-polygalacturonase revealed by computational design (2018), Appl. Microbiol. Biotechnol., 102, 4457-4466 .
[Fratebianchi 2017] Fratebianchi, D.; Cavello, I.A.; Cavalitto, S.F. Purification and biochemical and kinetic properties of an endo-polygalacturonase from the industrial fungus Aspergillus sojae (2017), J. Mol. Microbiol. Biotechnol., 27, 102-109 .